A lipid-related gene of Saccharomyces cerevisiae S288c (LIPID MAPS Proteome Database).

EC Number: 3.1.3.81
Biophysicochemical Properties: Kinetic parameters: Vmax=167 umol/min/mg enzyme with lysophosphatidic acid as substrate {ECO:0000269 PubMed:8940025}; pH dependence: Optimum pH is 6.0-8.5. {ECO:0000269 PubMed:8940025};
Catalytic Activity: 1,2-diacyl-sn-glycerol 3-diphosphate + H(2)O = 1,2-diacyl-sn-glycerol 3-phosphate + phosphate. {ECO:0000269 PubMed:8567632}.
Catalytic Activity: A 1,2-diacylglycerol 3-phosphate + H(2)O = a 1,2-diacyl-sn-glycerol + phosphate. {ECO:0000269 PubMed:8567632}.
Enzyme Regulation: Inhibited by sodium fluoride (NaF) and pyrophosphate. Strongly inhibited by manganese ion and, to a lower extent, by magnesium and calcium ions. Also inhibited by Cu(2+) ion. In an indirect manner, it is also inhibited by the zinc ion which is able to form a complex with DGPP and prevent the enzyme from removing the phosphate from the substrate. Not inhibited by N-ethylmaleimide. {ECO:0000269 PubMed:11139591, ECO:0000269 PubMed:8567632}.
Function: Catalyzes the dephosphorylation of diacylglycerol diphosphate (DGPP) to phosphatidate (PA) and the subsequent dephosphorylation of PA to diacylglycerol (DAG). Together with LPP1, regulates intracellular DGPP and PA levels, which are phospholipid molecules believed to play a signaling role in stress response. Can also use lysophosphatidic acid (LPA) and phosphatidylglycerophosphate as substrates. Substrate preference is DGPP > LPA > PA. Activity is independent of a divalent cation ion and insensitive to inhibition by N-ethylmaleimide. {ECO:0000269 PubMed:11139591, ECO:0000269 PubMed:8567632}.
Induction: Induced by the transcription factor ZAP1 during zinc depletion and negatively regulated by the transcription factor GIS1 predominantly during nutrient limitation. Induced by inositol supplementation. {ECO:0000269 PubMed:11139591, ECO:0000269 PubMed:12799368, ECO:0000269 PubMed:14642771}.
Similarity: Belongs to the PA-phosphatase related phosphoesterase family. {ECO:0000305}.
Subcellular Location: Vacuole membrane {ECO:0000269 PubMed:11139591, ECO:0000269 PubMed:14562095, ECO:0000269 PubMed:8567632}; Multi-pass membrane protein {ECO:0000269 PubMed:11139591, ECO:0000269 PubMed:14562095, ECO:0000269 PubMed:8567632}.
BioCyc pathways: triacylglycerol biosynthesis
Reactome pathways: Fcgamma receptor (FCGR) dependent phagocytosis; Role of phospholipids in phagocytosis
GO function: diacylglycerol diphosphate phosphatase activity (IDA); phosphatidate phosphatase activity (IDA)
GO process: dephosphorylation (IDA); phospholipid metabolic process (IMP)
GO component: fungal-type vacuole membrane (IDA); integral component of membrane (IEA)
Domains: Phosphatidic acid phosphatase type 2/haloperoxidase

Name of this entry: DPP1, bifunctional diacylglycerol diphosphate phosphatase/phosphatidate phosphatase (Saccharomyces cerevisiae S288c).